Protoheme biosynthesis in Phenylobacterium zucineum (strain HLK1)

Class: Porphyrin-containing compound metabolism

Sub-pathway: protoheme from protoporphyrin-IX
Step 1 of 1: Ferrochelatase, gene hemH (PHZ_c3533), UniProt B4RD10, EC 4.98.1.1
  heme b + 2 H(+) = protoporphyrin IX + Fe(2+) [RHEA:22584]
  Location: Cytoplasm
  Function: Catalyzes the ferrous insertion into protoporphyrin IX.
  Evidence for the pathway: by sequence model
